Regulon: UgpR regulon
Organism: Thermotoga naphthophila RKU-10
Source: RegPrecise 3
Regulator type: Transcription factor
Regulation mode: repressor
Size: 8 genes in 1 operons
Method: comparative genomics reconstruction; positions are relative to the first gene's start codon
Biological process: Possibly alpha-mannosides utilization
Regulator family: LacI
Regulator locus tag: Tnap_0613
Regulog: UgpR - Thermotogales

Regulated operons:
Operon ugpR-ugpE-Tpet_0943-Tpet_0944-ugpF-ugpG-TM1852-mnnA
  Site: ATATGTAAGCGCTTACAGGA at -30 (score 6.5)
  ugpR (Tnap_0613): Predicted regulator of alpha-mannoside utilization, LacI family
  ugpE (Tnap_0612): Predicted alpha-mannoside ABC transporter, substrate binding protein
  Tpet_0943 (Tnap_0611): conserved hypothetical protein
  Tpet_0944 (Tnap_0610): glycosyl transferase group 1
  ugpF (Tnap_0609): Predicted alpha-mannoside ABC transporter, permease protein 1
  ugpG (Tnap_0608): Predicted alpha-mannoside ABC transporter, permease protein 2
  TM1852 (Tnap_0607): Predicted glycosylase, COG2152
  mnnA (Tnap_0606): Alpha-mannosidase (EC 3.2.1.24)
